Compound: Androsterone
KEGG compound C00523
Also called: 3alpha-Hydroxy-5alpha-androstan-17-one

## Properties
  Formula: C19H30O2
  Exact mass: 290.2246
  Mol weight: 290.44

## Reactions
  Androsterone + NAD+ <=> 5alpha-Androstane-3,17-dione + NADH + H+ (R02476, EC 1.1.1.209, 1.1.1.213)
  Androsterone + NADP+ <=> 5alpha-Androstane-3,17-dione + NADPH + H+ (R02477, EC 1.1.1.209, 1.1.1.213)
  Androsterone + UDP-glucuronate <=> Androsterone glucuronide + UDP (R02478, EC 2.4.1.17)
  Androstan-3alpha,17beta-diol + NAD+ <=> Androsterone + NADH + H+ (R13039, EC 1.1.1.51, 1.1.1.-)
  5alpha-Pregnane-3alpha,17alpha-diol-20-one + [Reduced NADPH---hemoprotein reductase] + Oxygen <=> Androsterone + Acetate + [Oxidized NADPH---hemoprotein reductase] + H2O (R13218, EC 1.14.14.32)
  Androsterone + NADPH + H+ <=> Androstan-3alpha,17beta-diol + NADP+ (R13219, EC 1.1.1.51, 1.1.1.64)

## Pathways
  Steroid hormone biosynthesis (map00140)
  Metabolic pathways (map01100)

## Modules
  C19-Steroid hormone biosynthesis (androgen backdoor pathway), pregnenolone => androsterone => dihydrotestosterone (M00977)

## Classification
  Compounds with biological roles > Steroids > 19-Carbon atoms > Androstane derivatives
  Lipids > ST  Sterol lipids > ST02 Steroids > ST0202 C19 steroids (androgens) and derivatives

## Cross-references
  CAS: 53-41-8
  PubChem: 3806
  LIPIDMAPS: LMST02020001
  PDB-CCD: AOI[PDBj]
  NIKKAJI: J4.145I
